Type: synthetic organic

Targets:
- cyclin dependent kinase 1 [CDK1] (inhibitor, inhibition; pIC50 6.8; human; PMID 12519061)
- cyclin dependent kinase 2 [CDK2] (inhibitor, inhibition; pIC50 6.9; human; PMID 12519061)
- cyclin dependent kinase 5 [CDK5] (inhibitor, inhibition; pIC50 6.8; human; PMID 12519061)
- glycogen synthase kinase 3 alpha [GSK3A] (inhibitor, inhibition; pIC50 6.3; human; PMID 12519061)

Ligand: aloisine A